Reaction: H2O + 2',3'-Cyclic CMP <-> Cytidine 2'-phosphate (SABIO-RK)

Triticum aestivum: 2',3'-cyclic-nucleotide 3'-phosphodiesterase (EC 3.1.4.37). Source: Purification and characterization of wheat germ 2',3'-cyclic nucleotide 3'-phosphodiesterase (PMID 3654600).
  - 2',3'-Cyclic CMP + H2O => Cytidine 2'-phosphate; tissue germ; rate law Michaelis-Menten; pH 7, 30 °C; Vmax 0.03567 ± 0.0049 mol s^-1 g^-1, Km(2',3'-Cyclic CMP) 0.0252 ± 0.004 M, concentration(2',3'-Cyclic CMP) 0.0007 to 0.0125 M